Enkephalin, Ala(2)-MePhe(4)-Gly(5)-
Cavia porcellus, Comparative Toxicogenomics Database, MeSH D020875

Effects on cell and tissue processes:
- Enkephalin, Ala(2)-MePhe(4)-Gly(5)- affects small intestine smooth muscle contraction, in Ileum (PMID 24345467)
